Mitochondrial chaperone BCS1 (gene BCS1L, UniProt Q9Y276, HMDBP08671, locus 2q33); also called BCS1-like protein, h-BCS1

Organism: Homo sapiens
EC: 3.6.1.-
Location: Single-pass membrane protein; Mitochondrion inner membrane
General function: Involved in nucleotide binding
Specific function: Chaperone necessary for the assembly of mitochondrial respiratory chain complex III. Plays an important role in the maintenance of mitochondrial tubular networks, respiratory chain assembly and formation of the LETM1 complex
Domains: AAA; (PF00004), BCS1_N (PF08740)

Associated metabolites
Fe2+

Gene Ontology
Function: nucleoside-triphosphatase activity; hydrolase activity, acting on acid anhydrides, in phosphorus-containing anhydrides; binding; nucleotide binding; catalytic activity; hydrolase activity; nucleoside binding; purine nucleoside binding; adenyl nucleotide binding; adenyl ribonucleotide binding; atp binding; hydrolase activity, acting on acid anhydrides; pyrophosphatase activity

References
PMID 14702039, PMID 15489334, PMID 9110174, PMID 17974005, PMID 19534553, PMID 9878253, PMID 11528392, PMID 12215968, PMID 18628306, PMID 12910490, PMID 17314340